# chemokine
Organism: Homo sapiens
Source: Baccin2019, functional category of intercellular communication
Parent category: receptor

Members (25):
- ACKR2, ACKR3, ACKR4, CCR1, CCR10, CCR2, CCR3, CCR4, CCR5, CCR6, CCR7, CCR8, CCR9, CCRL2, CX3CR1, CXCR1, CXCR2, CXCR3, CXCR5, CXCR6, LDLR, PROCR, SDC2, THBD, XCR1